Curated chemical-gene interactions, Comparative Toxicogenomics Database
Organism: Mus musculus

The compound results in decreased expression of mRNA:
- Ldha, Pdk1, Pdk4, Slc2a1 (PMID 37591408)

The compound results in decreased phosphorylation of protein:
- Akt1 (PMID 37591408)

The compound results in decreased expression of protein:
- Myc (PMID 37591408)

The compound results in increased expression of protein:
- Trp53 (PMID 37591408)

Interactions in context:
- the compound inhibits the reaction [Folic Acid results in decreased expression of ALB protein] (PMID 35191561)
- the compound inhibits the reaction [Folic Acid results in increased expression of BAX protein] (PMID 35191561)
- the compound inhibits the reaction [Folic Acid results in decreased expression of BCL2 protein] (PMID 35191561)
- the compound inhibits the reaction [Folic Acid results in increased expression of CASP3 protein] (PMID 35191561)
- the compound promotes the reaction [Folic Acid results in increased expression of HIF1A protein] (PMID 35191561)
- the compound promotes the reaction [Folic Acid results in increased expression of HMOX1 protein] (PMID 35191561)
- the compound inhibits the reaction [Paclitaxel results in decreased expression of IL10 protein] (PMID 36898573)
- the compound inhibits the reaction [Folic Acid results in increased expression of IL18 protein] (PMID 35191561)
- the compound inhibits the reaction [Paclitaxel results in increased expression of IL1B protein] (PMID 36898573)
- the compound inhibits the reaction [Paclitaxel results in decreased expression of KL protein] (PMID 36898573)
- the compound inhibits the reaction [Paclitaxel results in increased phosphorylation of MAPK14 protein] (PMID 36898573)
- the compound inhibits the reaction [Paclitaxel results in increased expression of MMP9 protein] (PMID 36898573)
- the compound inhibits the reaction [Folic Acid results in increased expression of MPO protein] (PMID 35191561)
- the compound inhibits the reaction [Folic Acid results in increased expression of RELA protein] (PMID 35191561)
- the compound inhibits the reaction [Paclitaxel results in increased phosphorylation of RELA protein] (PMID 36898573)
- the compound inhibits the reaction [Paclitaxel results in increased expression of TLR4 protein] (PMID 36898573)
- the compound inhibits the reaction [Folic Acid results in increased expression of TNF protein] (PMID 35191561)

Effects on cell and tissue processes:
- the compound affects the reaction [Paclitaxel affects behavioral response to pain], in Body Regions (PMID 36898573)
- the compound inhibits the reaction [[Folic Acid affects creatinine metabolic process] which results in increased abundance of Creatinine], in Serum (PMID 35191561)
- the compound inhibits the reaction [[Folic Acid affects glutathione metabolic process] which results in decreased abundance of Glutathione], in Kidney (PMID 35191561)
- the compound inhibits the reaction [Folic Acid results in increased lactate dehydrogenase activity], in Serum (PMID 35191561)
- the compound inhibits the reaction [[Folic Acid affects lipid catabolic process] which results in increased abundance of Malondialdehyde], in Kidney (PMID 35191561)
- the compound inhibits the reaction [[Folic Acid affects nitric oxide metabolic process] which results in increased abundance of Nitric Oxide], in Kidney (PMID 35191561)
- the compound inhibits the reaction [Folic Acid results in decreased superoxide dismutase activity], in Kidney (PMID 35191561)

Compound: Trimetazidine (MeSH D014292)
